acacetin + S-adenosyl-L-methionine = apigenin 4',7-dimethyl ether + S-adenosyl-L-homocysteine
Rhea reaction RHEA:73107

Participants:
- acacetin [5-hydroxy-2-(4-methoxyphenyl)-4-oxo-4H-chromen-7-olate]: CHEBI:57284; formula C16H11O5, charge -1; SMILES COc1ccc(-c2cc(=O)c3c(O)cc([O-])cc3o2)cc1
- S-adenosyl-L-methionine [S-adenosyl-L-methionine zwitterion]: CHEBI:59789; formula C15H23N6O5S, charge 1; SMILES C[S+](CC[C@H]([NH3+])C(=O)[O-])C[C@H]1O[C@@H](n2cnc3c(N)ncnc32)[C@H](O)[C@@H]1O
- apigenin 4',7-dimethyl ether [apigenin 7,4'-dimethyl ether]: CHEBI:2769; formula C17H14O5, charge 0; SMILES COc1ccc(-c2cc(=O)c3c(O)cc(OC)cc3o2)cc1
- S-adenosyl-L-homocysteine [S-adenosyl-L-homocysteine zwitterion]: CHEBI:57856; formula C14H20N6O5S, charge 0; SMILES Nc1ncnc2c1ncn2[C@@H]1O[C@H](CSCC[C@H]([NH3+])C(=O)[O-])[C@@H](O)[C@H]1O
Reaction SMILES (left to right): COC1=CC=C(C2=CC(=O)C3=C(/C=C([O-])\C=C/3O)O2)C=C1.C[S+](CC[C@H]([NH3+])C(=O)[O-])C[C@H]1O[C@@H](N2C=NC3=C2N=CN=C3N)[C@H](O)[C@@H]1O>>COC1=CC=C(C2=CC(=O)C3=C(C=C(OC)C=C3O)O2)C=C1.NC1=NC=NC2=C1N=CN2[C@@H]1O[C@H](CSCC[C@H]([NH3+])C(=O)[O-])[C@@H](O)[C@H]1O
Status: approved, chemically balanced.

Enzymes curated in Swiss-Prot (2 proteins, 1 organisms):
- Ocimum basilicum (Sweet basil): FOMT1, Flavonoid 7-O-methyltransferase 1 (K0I977; physiological direction left-to-right; experimental; PMID:22923679); FOMT2, Flavonoid 7-O-methyltransferase 2 (K0II72; physiological direction left-to-right; experimental; PMID:22923679)

Literature: PMID:22923679
